Relations of Homo sapiens MIR200C in Comparative Toxicogenomics Database, through Pathway Commons
Pathway Commons computed the links between genes from records about chemicals. Many just mean that two genes share a chemical or a treatment in the cited papers.

MIR200C changes the state of CASP1 [PMID 35607288]; GSDMD [PMID 35607288]; IL18 [PMID 35607288]; IL1B [PMID 35607288].
MIR200C controls expression of ABCA1 [PMID 32417575]; ACTA2 [PMID 29113749]; CDH1 [PMID 29113749]; FN1 [PMID 29113749]; LRP1 [PMID 30923833]; VIM [PMID 29113749]; ZEB1 [PMID 29113749].
MIR200C has its expression controlled by IL6 [PMID 23824089]; TP53 [PMID 21292642].
MIR200C is affected by (-)-citrinin [PMID 30428381]; (S)-naringenin [PMID 36235125]; 17beta-estradiol [PMID 33419253]; 17beta-hydroxy-5alpha-androstan-3-one [PMID 25846647]; 6-propyl-2-thiouracil [PMID 36942326]; Arsenic [PMID 25586904]; Arsenic Trioxide [PMID 22072212]; Benzo[k]fluoranthene [PMID 23993976]; Copper [PMID 30923833]; Glucose [PMID 35607288]; Lactic Acid [PMID 30851411]; PhIP [PMID 24877718]; Resveratrol [PMID 22016468, 25605016, 26934322]; Silver [PMID 26551752]; Zinc deficiency [PMID 22171008]; arsenite(3-) [PMID 22728250]; benzo[a]pyrene [PMID 22048643]; bisphenol A [PMID 28238728, 33419253, 36235125]; cadmium atom [PMID 27506416]; chromium(6+) [PMID 35101437]; diallyl trisulfide [PMID 23430952]; dibutyl phthalate [PMID 32417575]; dioxygen [PMID 25351418]; hydrogen peroxide [PMID 26339600]; methylisothiazolinone [PMID 31629900].
MIR200C is affected by monocrotaline [PMID 36942326]; ochratoxin A [PMID 30428381, 30559759]; sodium arsenite [PMID 21292642, 28972549, 32068019]; tetraphene [PMID 23993976]; zearalenone [PMID 33419253].